Drug: Izalontamab (USAN/INN)
KEGG drug D13052

Properties:
- Formula: C8704H13394N2362O2774S52
- Exact mass: 197054.5101
- Mol weight: 197175.12
- Type: Peptide Bispecific antibody
- Sequence: (Heavy chain) QVQLKQSGPG LVQPSQSLSI TCTVSGFSLT NYGVHWVRQS PGKGLEWLGV IWSGGNTDYN TPFTSRLSIN KDNSKSQVFF KMNSLQSNDT AIYYCARALT YYDYEFAYWG QGTLVTVSSA STKGPSVFPL APSSKSTSGG TAALGCLVKD YFPEPVTVSW NSGALTSGVH TFPAVLQSSG LYSLSSVVTV PSSSLGTQTY ICNVNHKPSN TKVDKRVEPK SCDKTHTCPP CPAPELLGGP SVFLFPPKPK DTLMISRTPE VTCVVVDVSH EDPEVKFNWY VDGVEVHNAK TKPREEQYNS TYRVVSVLTV LHQDWLNGKE YKCKVSNKAL PAPIEKTISK AKGQPREPQV YTLPPSRDEL TKNQVSLTCL VKGFYPSDIA VEWESNGQPE NNYKTTPPVL DSDGSFFLYS KLTVDKSRWQ QGNVFSCSVM HEALHNHYTQ KSLSLSPGGG GGSGGGGSQV QLQESGGGLV KPGGSLRLSC AASGFTFSSY WMSWVRQAPG KGLEWVANIN RDGSASYYVD SVKGRFTISR DDAKNSLYLQ MNSLRAEDTA VYYCARDRGV GYFDLWGRGT LVTVSSGGGG SGGGGSGGGG SQSALTQPAS VSGSPGQSIT ISCTGTSSDV GGYNFVSWYQ QHPGKAPKLM IYDVSDRPSG VSDRFSGSKS GNTASLIISG LQADDEADYY CSSYGSSSTH VIFGGGTKVT VL (Light chain) DILLTQSPVI LSVSPGERVS FSCRASQSIG TNIHWYQQRT NGSPRLLIKY ASESISGIPS RFSGSGSGTD FTLSINSVES EDIADYYCQQ NNNWPTTFGA GTKLELKRTV AAPSVFIFPP SDEQLKSGTA SVVCLLNNFY PREAKVQWKV DNALQSGNSQ ESVTEQDSKD STYSLSSTLT LSKADYEKHK VYACEVTHQG LSSPVTKSFN RGEC (Disulfide bridge: H22-H95, H146-H202, H222-L214, H231-H'231, H263-H323, H369-H427, H480-H554, H613-H681, H'22-H'95, H'146-H'202, H'222-L'214, H'263-H'323, H'369-H'427, H'480-H'554, H'613-H'681, L23-L88, L134-L194, L'23-L'88, L'134-L'194)

Efficacy:
- Antineoplastic

Targets:
- EGFR
- ERBB3 (HER3)

Pathways of the targets:
- ErbB signaling pathway (hsa04012)
- PI3K-Akt signaling pathway (hsa04151)
- Pathways in cancer (hsa05200)

Classification:
- Target-based classification of drugs > Protein kinases > Receptor tyrosine kinases (RTK) > EGFR family > EGFR
- Target-based classification of drugs > Protein kinases > Receptor tyrosine kinases (RTK) > EGFR family > ERBB3 (HER3)

Cross-references:
- CAS: 2559704-24-2
- PubChem: 505917325
